The Heterokaryon Incompatibility Prion/Amyloid Protein (HET-s) Family (TC 1.C.104)

Transporter Classification Database family. Class 1: Channels/Pores; subclass 1.C: Pore-Forming Toxins (Proteins and Peptides). Superfamily: Ankyrin Repeat Domain-containing (Ank) Superfamily. 15 transport systems.

1.C.104.1.1  The heterokaryon incompatibility prion/amyloid protein, HET-s (Seuring et al., 2012).
Example: HET-s of Podospora anserina (Q03689) [Fungi]
Substrates: molecule
Protein: het-s (Q03689) - Heterokaryon incompatibility protein s - Podospora anserina (Pleurage anserina) - 1 TMS - Cytoplasm
Structures: 2KJ3, 2LBU, 2RNM, 2WVN, 2WVQ, 2MUS

1.C.104.1.2  Ankyrin repeat domain-containing protein 52, ARDP52 (Seuring et al., 2012).
Example: ARDP52 of Colletotrichum gloeosporioides (L2GCS0) [Fungi]
Substrates: molecule
Protein: L2GCS0 - Ankyrin repeat domain-containing protein 52 - Colletotrichum gloeosporioides (strain Nara gc5) (Anthracnose fungus) - 1 TMS

1.C.104.1.3  Uncharacterized protein of 277 aas
Example: UP of Baudoinia panamericana
Protein: XP_007676645.1 - hypothetical protein BAUCODRAFT_148271 - Baudoinia panamericana UAMH 10762

1.C.104.1.4  Heterokaryon incompatibility protein S of 298 aa
Example: Protein S of Penicillium subrubescens
Protein: OKO90663.1 - Heterokaryon incompatibility protein s - Penicillium subrubescens - 1 TMS

1.C.104.1.5  Uncharacterized protein of 729 aas.
Example: UP of Pezoloma ericae
Protein: PMD25525.1 - hypothetical protein NA56DRAFT_642509 - Pezoloma ericae

1.C.104.1.6  Uncharacterized protein of 289 aas
Example: UP of Tolypocladium paradoxum
Protein: POR31694.1 - Uncharacterized protein TPAR_08091 - Tolypocladium paradoxum - 1 TMS

1.C.104.1.7  Uncharacterized protein of 1134 aas with 1 or 2 N-terminal TMSs plus 1 or more central TMSs. The domain homologous to other members of TC# 1.C.104 is N-terminal.
Example: UP of Scedosporium apiospermum
Protein: XP_016642337.1 - Uncharacterized protein SAPIO_CDS5759 - Scedosporium apiospermum - 1 TMS

1.C.104.2.1  Uncharacterized protein of 538 aas
Example: UP of Oidiodendron maius
Protein: KIM99385.1 - hypothetical protein OIDMADRAFT_30983 - Oidiodendron maius Zn

1.C.104.2.2  Uncharacterized protein of 559 aas
Example: UP of Fusarium oxysporum
Protein: EXM11247.1 - hypothetical protein FOIG_01022 - Fusarium oxysporum f. sp. cubense tropical race 4 54006 - 1 TMS

1.C.104.2.3  Small s-like protein of 206 aas
Example: Small s protein of Colletotrichum fructicola
Protein: ELA24095.1 - small s protein-like protein - Colletotrichum fructicola Nara gc5 - 1 TMS

1.C.104.2.4  Uncharacterized protein of 1067 aas and 1 or 2 N-terminal TMSs. The domain corresponding to TC# 1.C.104 is N-terminal, and a C-terminal domain is a protein kinase domain.
Example: UP of Byssochlamys spectabilis
Protein: GAD97616.1 - predicted protein - Byssochlamys spectabilis No. 5 - 3 TMS

1.C.104.2.5  Uncharacterized protein of 436 aas
Example: UP of Glarea lozoyensis
Protein: XP_008081830.1 - hypothetical protein GLAREA_03386 - Glarea lozoyensis ATCC 20868

1.C.104.3.1  Uncharacterized protein of 414 aas
Example: UP of Venturia inaequalis
Protein: RDI86773.1 - hypothetical protein Vi05172_g3054 - Venturia inaequalis

1.C.104.3.2  Uncharacterized protein of 462 aas and 1 N-terminal TMS.
Example: UP of Pseudocercospora fijiensis
Protein: XP_007925356.1 - hypothetical protein MYCFIDRAFT_210971 - Pseudocercospora fijiensis CIRAD86 - 1 TMS

1.C.104.4.5  
Substrates: protein polypeptide chain